Reaction class: C1b-C1y:*-C1y:C1y+C8y-C1y+C8y; C2b-C1y:*-C1y:C1b+C2c-C1x+C1z; C2c-C1z:*-N1y:C1a+C1a+C2b-C1a+C1a+C1y; N1x-N1y:*-C1z:C1y+C5x-C1y+C5x
KEGG reaction class RC01070 (atom-type changes at the reaction centre, the different atoms and the matched atoms)

## Substrate-product pairs
beta-Cyclopiazonate / Cyclopiazonic acid

## Reactions
beta-Cyclopiazonate + Acceptor <=> Cyclopiazonic acid + Reduced acceptor (R04080)
